Organism: Methylobacterium radiotolerans (strain ATCC 27329 / DSM 1819 / JCM 2831 / NBRC 15690 / NCIMB 10815 / 0-1)

Sub-pathway: L-isoleucine from 2-oxobutanoate
Step 2 of 4: Ketol-acid reductoisomerase (NADP(+)), gene ilvC (Mrad2831_5327), UniProt B1LXF3, EC 1.1.1.86
  (2R)-2,3-dihydroxy-3-methylbutanoate + NADP(+) = (2S)-2-acetolactate + NADPH + H(+) [RHEA:22068]
  (2R,3R)-2,3-dihydroxy-3-methylpentanoate + NADP(+) = (S)-2-ethyl-2-hydroxy-3-oxobutanoate + NADPH + H(+) [RHEA:13493]
  Cofactors: Mg(2+)
  Evidence for the pathway: by sequence model

Pathway: L-isoleucine biosynthesis (amino-acid biosynthesis) in Methylobacterium radiotolerans (strain ATCC 27329 / DSM 1819 / JCM 2831 / NBRC 15690 / NCIMB 10815 / 0-1).
